ADCY7 activates the NLRP3 inflammasome downstream of TLR9 by catalyzing synthesis of cyclic di-AMP (c-di-AMP) (Human)
Organism: Homo sapiens
Type: Gene Ontology causal activity model

Steps, upstream to downstream:
1. molecular sensor activity, enabled by NLRP3 [direct assay: PMID 16407889, PMID 18604214]
   occurs in: cytosol [PMID 11786556]
   part of: NLRP3 inflammasome complex assembly [PMID 35114687, PMID 35254907]
   directly positively regulates (+) step 2 (NLRP3 signaling adaptor activity) [direct assay: PMID 16407889, PMID 18604214]

2. signaling adaptor activity, enabled by NLRP3 [direct assay: PMID 35114687, PMID 35254907]
   input: NLRP3 [PMID 35114687, PMID 35254907]
   occurs in: microtubule organizing center [PMID 28656979]
   part of: NLRP3 inflammasome complex assembly [PMID 35114687, PMID 35254907]
   small-molecule activator (+): cyclic di-AMP(2-)

3. pattern recognition receptor activity, enabled by TLR9 [direct assay: PMID 14716310]
   occurs in: early endosome membrane [PMID 14716310]
   part of: toll-like receptor 9 signaling pathway (part of positive regulation of NLRP3 inflammasome complex assembly) [PMID 23857366]
   directly positively regulates (+) step 4 (ADCY7 diadenylate cyclase activity) [direct assay: PMID 14716310]

4. diadenylate cyclase activity, enabled by ADCY7 [sequence similarity: GO_REF:0000024]
   output: cyclic di-AMP(2-)
   part of: positive regulation of toll-like receptor 9 signaling pathway (part of positive regulation of NLRP3 inflammasome complex assembly) [GO_REF:0000024]

Gene products: ADCY7, NLRP3, TLR9